Ortholog: serine/arginine-rich splicing factor 4/5/6
KEGG ortholog K12893
Symbol: SRSF4_5_6, SFRS4_5_6

## Pathways
Spliceosome (map03040)
Herpes simplex virus 1 infection (map05168)

## Functional classification
KEGG Orthology (KO) > Brite Hierarchies > Protein families: genetic information processing > Spliceosome
Spliceosome > Common components > Common spliceosomal components > SR proteins

## Genes in model organisms
Homo sapiens (human): SRSF4, SRSF5, SRSF6
Mus musculus (house mouse): Srsf5, Srsf4, Srsf6
Drosophila melanogaster (fruit fly): B52
Caenorhabditis elegans (nematode): rsp-2, rsp-1
Arabidopsis thaliana (thale cress): RS31a, RS31, RS40, RS41
Rattus norvegicus (rat): Srsf5, Srsf6, Srsf4
Danio rerio (zebrafish): srsf4, srsf5a, srsf6a, srsf5b, srsf6b
Schizosaccharomyces pombe (fission yeast): srp2
Oryza sativa japonica (Japanese rice): 4328133, 4334964

## References
Wang J et al. Tau exon 10, whose missplicing causes frontotemporal dementia, is regulated by an intricate interplay of cis elements and trans factors. J Neurochem 88:1078-90 (2004) doi:10.1046/j.1471-4159.2003.02232.x
Zahler AM et al. Human SR proteins and isolation of a cDNA encoding SRp75. Mol Cell Biol 13:4023-8 (1993) PMID:8321209
